Pathway figure: Estimation of Carbon Metabolism in Saccharomyces cerevisiae Acclimatized to Glycerol Assimilation with Quantitative PCR
Paper: Estimation of Carbon Metabolism in Saccharomyces cerevisiae Acclimatized to Glycerol Assimilation with Quantitative PCR. Akihito Nakanishi, et al. Microorganisms. 2022 Jun;10(6):1173. PMC9231053, F6a
Possible Homo sapiens genes, matched automatically to the figure's text: GALM, BOK, XK, IDO1, ABCD1, AVP, ADH1A, ADH1B, ADH1C, ADH4, ADH5, ADH6, ADH7, ADHFE1

Caption: Relative quantification of mRNA of wildtype and no.7 in SD and in SD/YNBG under anaerobic conditions. Shown data are the relative mRNA levels normalized by level of RDN18 as a housekeeping gene and by level of each gene of wildtype and no.7 under different media (SD and YNBG) at 24 h. The relative mRNA levels of wildtype in SD, no.7 in SD, and no.7 in YNBG are shown as blue, orange, and gray bars, respectively. Error bars indicate the SD of six replicate experiments (n = 6). The metabolic map is divided into three parts mainly including the (a) glucose–glycerol pathway, (b) pyruvate-ethanol pathway, and (c) TCA cycle. The same-colored star marks in the same figures mean transcription levels of the same enzymes; same-colored circle marks in (a,b) mean transcription levels of the same enzymes, especially ALDs and ADHs.
